Exchange in Escherichia coli O103:H2 str. 12009
Subsystem of iECO103_1326, a genome-scale metabolic model of Escherichia coli O103:H2 str. 12009. It holds 5 reactions and 6 genes.

1. O-acetyl-L-serine sulfhydrylase, EC 2.5.1.47
   O-Acetyl-L-serine + Thiosulfate → Acetate + S-Sulfo-L-cysteine  (cytosol)
   Genes: cysM
   Rhea 30891, 30893; KEGG R03132; MetaNetX MNXR95415

2. Glutathione peridoxase, EC 1.11.1.9
   2 Reduced glutathione + Hydrogen peroxide → Oxidized glutathione + 2 H2O  (cytosol)
   Genes: btuE
   Rhea 16833, 16836; KEGG R00274; MetaNetX MNXR100446

3. Agmatine/putrescine antiporter (periplasm)
   Agmatine [periplasm] + Putrescine [cytosol] ⇌ Agmatine [cytosol] + Putrescine [periplasm]
   Genes: pheP
   MetaNetX MNXR95553

4. 2-hydroxyhepta-2,4-diene-1,7-dioate isomerase
   2-Hydroxyhepta-2-4-dienedioate ⇌ 2-Oxohept-3-ene-1,7-dioate  (cytosol)
   Genes: hpcE
   MetaNetX MNXR143163

5. Diguanylate cyclase
   2 GTP → Cyclic diguanosine monophosphate + 2 Diphosphate  (cytosol)
   Genes: lsrD or lsrC
   MetaNetX MNXR97353